Organism: Escherichia coli K-12 MG1655
EC: 3.6.1.-
Location: Cytoplasmic
General function: Involved in hydrolase activity, acting on acid anhydrides, in phosphorus-containing anhydrides
Specific function: Catalyzes the hydrolysis of GDP-mannose. Can also use other substrates, catalyzing the hydrolysis of the pyrophosphate bond, releasing a nucleoside monophosphate and a phosphorylated moiety, depending on the substrate

Metabolites
D-Mannose 1-phosphate; Guanosine diphosphate mannose; Guanosine monophosphate; Hydrogen ion; Water

Gene Ontology
Function: binding; catalytic activity; cation binding; hydrolase activity; hydrolase activity, acting on acid anhydrides; hydrolase activity, acting on acid anhydrides, in phosphorus-containing anhydrides; ion binding; metal ion binding

References
PMID 16021622, PMID 9278503, PMID 16738553, PMID 16766526, PMID 9205837

Protein: GDP-mannose pyrophosphatase nudK (nudK, b2467, UniProt P37128)